RHEA:44652: a 1-acyl-sn-glycero-3-phospho-(1D-myo-inositol) + a 1-acyl-sn-glycero-3-phosphocholine = a 1,2-diacyl-sn-glycero-3-phospho-(1D-myo-inositol) + sn-glycerol 3-phosphocholine

Left side:
- a 1-acyl-sn-glycero-3-phospho-(1D-myo-inositol) [1-acyl-sn-glycero-3-phospho-1D-myo-inositol(1−)]: CHEBI:64771; formula C10H17O12PR, charge -1; SMILES *C(=O)OC[C@@H](O)COP(=O)([O-])O[C@@H]1[C@H](O)[C@H](O)[C@@H](O)[C@H](O)[C@H]1O
- a 1-acyl-sn-glycero-3-phosphocholine [1-O-acyl-sn-glycero-3-phosphocholine]: CHEBI:58168; formula C9H19NO7PR, charge 0; SMILES [1*]C(=O)OC[C@@H](O)COP(=O)([O-])OCC[N+](C)(C)C
Right side:
- a 1,2-diacyl-sn-glycero-3-phospho-(1D-myo-inositol) [1-phosphatidyl-1D-myo-inositol(1−)]: CHEBI:57880; formula C11H16O13PR2, charge -1; SMILES *C(=O)OC[C@H](COP(=O)([O-])O[C@@H]1[C@H](O)[C@H](O)[C@@H](O)[C@H](O)[C@H]1O)OC(*)=O
- sn-glycerol 3-phosphocholine [choline alfoscerate]: CHEBI:16870; formula C8H20NO6P, charge 0; SMILES C[N+](C)(C)CCOP(=O)([O-])OC[C@H](O)CO
Reaction SMILES (left to right): *C(=O)OC[C@@H](O)COP(=O)([O-])O[C@@H]1[C@H](O)[C@H](O)[C@@H](O)[C@H](O)[C@H]1O.[1*]C(=O)OC[C@@H](O)COP(=O)([O-])OCC[N+](C)(C)C>>*C(=O)OC[C@H](COP(=O)([O-])O[C@@H]1[C@H](O)[C@H](O)[C@@H](O)[C@H](O)[C@H]1O)OC(*)=O.C[N+](C)(C)CCOP(=O)([O-])OC[C@H](O)CO
Status: approved, chemically balanced.
General form of 1 reaction(s):
- a 1-acyl-sn-glycero-3-phospho-(1D-myo-inositol) + 1-hexadecanoyl-sn-glycero-3-phosphocholine = a 1-acyl-2-hexadecanoyl-sn-glycero-3-phospho-(1D-myo-inositol) + sn-glycerol 3-phosphocholine (RHEA:41352)

Enzymes curated in Swiss-Prot (3 proteins, 3 organisms):
- Rattus norvegicus (Rat): Aspg, 60 kDa lysophospholipase (O88202; physiological direction left-to-right; experimental; PMID:8119970)
- Homo sapiens (Human): ASPG, 60 kDa lysophospholipase (Q86U10; physiological direction left-to-right; by similarity)
- Mus musculus (Mouse): Aspg, 60 kDa lysophospholipase (A0JNU3; physiological direction left-to-right; by similarity)
